A biochemical reaction

[Equation]
Diphospho-myo-inositol polyphosphate + H2O <=> myo-Inositol polyphosphate + Orthophosphate

[Compounds]
  H2O (C00001, H2O)
  Orthophosphate (C00009, H3PO4)
  Diphospho-myo-inositol polyphosphate (C11524)
  myo-Inositol polyphosphate (C11525)

This reaction is diphospho-myo-inositol-polyphosphate diphosphohydrolase.
KEGG reaction R05777

[Enzymes]
  diphosphoinositol-polyphosphate diphosphatase (EC 3.6.1.52)

[Comment]
  general reaction (see R05779)
